A biochemical reaction

Equation:
Oxygen + 2 Ascorbate <=> 2 Dehydroascorbate + 2 H2O

Compounds:
H2O (C00001, H2O)
Oxygen (C00007, O2)
Ascorbate (C00072, C6H8O6)
Dehydroascorbate (C05422, C6H6O6)

Substrate-product pairs:
Ascorbate / Dehydroascorbate (RC00092)

Pathways:
Ascorbate and aldarate metabolism (map00053)
Metabolic pathways (map01100)

This reaction is L-ascorbate:oxygen oxidoreductase.
KEGG reaction R00068

Enzymes:
L-ascorbate oxidase (EC 1.10.3.3)

Orthologs:
L-ascorbate oxidase (K00423): Arabidopsis sks14, sks12, sks11, sks13, AT5G21100, AT5G21105

Cross-references:
RHEA: 30246
